RNF5: innate immunity interactions
Curated in InnateDB. Organism: Homo sapiens.

- DDX58 interacts with RNF5 (physical association). anti tag coimmunoprecipitation, kidney cell line, PMID 19285439
- MAVS interacts with RNF5 (physical association). anti tag coimmunoprecipitation, kidney cell line, PMID 19285439; affinity chromatography technology, PMID 20483786
- RNF5 interacts with Amfr (physical association). anti tag coimmunoprecipitation, epithelial cell, embryonic kidney cell line, PMID 18216283
- RNF5 interacts with JKAMP (physical association). coimmunoprecipitation, epithelial cell, embryonic kidney cell line, PMID 19269966; affinity chromatography technology, PMID 19269966
- RNF5 interacts with Jkamp (physical association). anti tag coimmunoprecipitation, epithelial cell, embryonic kidney cell line, PMID 19269966
- TMEM173 interacts with RNF5 (physical association). anti tag coimmunoprecipitation, kidney cell line, PMID 19285439; coimmunoprecipitation, kidney cell line, PMID 19285439; anti bait coimmunoprecipitation, embryonic kidney cell line, PMID 19285439; affinity chromatography technology, PMID 19285439